# Eculizumab (USAN/INN)
KEGG drug D03940
Also called: Eculizumab (genetical recombination) (JAN); Eculizumab-aagh; Eculizumab-aeeb; Soliris (TN); Bkemv (TN); Epysqli (TN)

Properties:
  Type: Monoclonal antibody

Efficacy:
  Immunosuppressant, Anti-complement C5 antibody

Diseases:
  Paroxysmal nocturnal hemoglobinuria
  Atypical hemolytic uremic syndrome
  Generalized myasthenia gravis (AChR antibody positive)
  Neuromyelitis optica spectrum disorder (anti-AQP4 antibody positive)

Targets:
  C5

Pathways of the targets:
  Complement and coagulation cascades (hsa04610)

Networks:
  Complement cascade (nt06513)

Classification:
  Anatomical Therapeutic Chemical (ATC) classification > L ANTINEOPLASTIC AND IMMUNOMODULATING AGENTS > L04 IMMUNOSUPPRESSANTS > L04A IMMUNOSUPPRESSANTS > L04AJ Complement inhibitors > L04AJ01 Eculizumab
  USP drug classification > Immunological Agents > Immunological Agents, Other > Complement Inhibitors > Eculizumab
  Therapeutic category of drugs in Japan > 6  Agents against pathologic organisms and parasites > 63  Biological preparations > 639  Miscellaneous > 6399  Others
  Target-based classification of drugs > Peptidases and inhibitors > Peptidase inhibitors > alpha2M family > C5
  New drug approvals in the USA [br08319.html] > New molecular entities and new therapeutic biological products
  New drug approvals in Europe [br08329.html] > European public assessment reports (EPAR) authorised medicine
  New drug approvals in Japan [br08318.html] > Drugs with new active ingredients
  New drug approvals in the USA, Europe and Japan [br08328.html] > Approval dates by FDA, EMA and PMDA
  Pharmacogenomic biomarkers [br08341.html] > Somatic variations in targeted cancer therapies

Comment:
  Therapeutic category: 6399
  ATC code: L04AJ01
  Product: D03940<JP/US>

Cross-references:
  CAS: 219685-50-4
  PubChem: 47205928
